Fatty acid biosynthesis in Mycobacterium tuberculosis (strain ATCC 25618 / H37Rv)

Class: Lipid metabolism

Member: Biotin-dependent acyl-coenzyme A carboxylase alpha3 subunit, gene accA3 (Rv3285), UniProt P96890, EC 6.3.4.14
  N(6)-biotinyl-L-lysyl-[protein] + hydrogencarbonate + ATP => N(6)-carboxybiotinyl-L-lysyl-[protein] + ADP + phosphate + H(+) [RHEA:13501] PMID:16354663, PMID:16385038, PMID:17114269
  Cofactors: Mg(2+), Mn(2+), biotin
  Regulation: Carboxylase activity of the AccA3/AccD5 complex is stimulated by interaction with the epsilon subunit AccE5 (PubMed:16354663, PubMed:16385038). Activity of the AccA3/AccD6 complex is inhibited by interaction with AccE5 and by dimethyl itaconate, C75, haloxyfop, cerulenin, and 1,2-cyclohexanedione (PubMed:17114269).
  Evidence for the pathway: curator inference (PMID:17114269)
Member: Biotin-dependent acetyl-/propionyl-coenzyme A carboxylase beta6 subunit, gene accD6 (Rv2247), UniProt P9WQH5, EC 2.1.3.15, 2.1.3.-
  N(6)-carboxybiotinyl-L-lysyl-[protein] + acetyl-CoA => N(6)-biotinyl-L-lysyl-[protein] + malonyl-CoA [RHEA:54728] PMID:17114269, PMID:25092705
  N(6)-carboxybiotinyl-L-lysyl-[protein] + propanoyl-CoA => methylmalonyl-CoA + N(6)-biotinyl-L-lysyl-[protein] [RHEA:66612] PMID:17114269
  Regulation: Activity of the AccA3/AccD6 complex is inhibited by interaction with the epsilon subunit AccE5 (PubMed:17114269). Inhibited by dimethyl itaconate, C75, the herbicide haloxyfop, cerulenin, and 1,2-cyclohexanedione (PubMed:17114269, PubMed:25092705).
  Function: Component of a biotin-dependent acyl-CoA carboxylase complex. This subunit transfers the CO2 from carboxybiotin to the CoA ester substrate (PubMed:17114269). When associated with the alpha3 subunit AccA3, is involved in the carboxylation of acetyl-CoA and propionyl-CoA, with a preference for acetyl-CoA (PubMed:17114269).
  Evidence for the pathway: curator inference (PMID:17114269)
Member: Malonyl CoA-acyl carrier protein transacylase, gene fabD (Rv2243), UniProt P9WNG5, EC 2.3.1.39
  holo-[ACP] + malonyl-CoA = malonyl-[ACP] + CoA [RHEA:41792]
Member: Mycobacterial beta-ketoacyl-[acyl-carrier-protein] synthase III, gene fabH (Rv0533c), UniProt P9WNG3, EC 2.3.1.301
  dodecanoyl-CoA + malonyl-[ACP] + H(+) => 3-oxotetradecanoyl-[ACP] + CO2 + CoA [RHEA:43640] PMID:10840036, PMID:11278743, PMID:16040614, PMID:18096200
  hexanoyl-CoA + malonyl-[ACP] + H(+) => 3-oxooctanoyl-[ACP] + CO2 + CoA [RHEA:42256] PMID:11278743, PMID:16040614
  octanoyl-CoA + malonyl-[ACP] + H(+) => 3-oxodecanoyl-[ACP] + CO2 + CoA [RHEA:42264] PMID:10840036, PMID:11278743, PMID:16040614
  decanoyl-CoA + malonyl-[ACP] + H(+) => 3-oxododecanoyl-[ACP] + CO2 + CoA [RHEA:43652] PMID:10840036, PMID:16040614
  tetradecanoyl-CoA + malonyl-[ACP] + H(+) => 3-oxohexadecanoyl-[ACP] + CO2 + CoA [RHEA:43644] PMID:10840036, PMID:11278743, PMID:16040614
  malonyl-[ACP] + hexadecanoyl-CoA + H(+) => 3-oxooctadecanoyl-[ACP] + CO2 + CoA [RHEA:43648] PMID:10840036, PMID:11278743, PMID:16040614
  Regulation: Phosphorylation on Thr-45 decreases activity (PubMed:19074144). Sensitive to thiolactomycin and resistant to cerulenin in vitro (PubMed:10840036). Inhibited by decylSSCoA, which modify both of the active site cysteines through disulfide linkage to the decylthio-group (PubMed:18096200).
  Location: Cytoplasm
  Function: Catalyzes the condensation reaction of fatty acid synthesis by the addition to an acyl acceptor of two carbons from malonyl-ACP. Catalyzes the first condensation reaction which initiates fatty acid synthesis and may therefore play a role in governing the total rate of fatty acid production. Possesses both acetoacetyl-ACP synthase and acetyl transacylase activities (PubMed:10840036, PubMed:11278743, PubMed:16040614). Possesses a clear preference for long-chain acyl-CoA substrates rather than acyl-ACP primers. Its substrate specificity determines the biosynthesis of mycolic acid fatty acid chain, which is characteristic of mycobacterial cell wall (PubMed:10840036, PubMed:11278743, PubMed:16040614). In vitro, when AcpM (the natural partner) is used as the carrier, malonate incorporation increases with acyl chain length to reach an apparent maximum with primers ranging in length from C:14-CoA to C:20-CoA (PubMed:16040614). However, the initial acylation step shows preference for dodecanoyl-CoA, suggesting a role for AcpM in determining the specificity of the mtFabH reaction (PubMed:18096200). Shows only very weak activity with acetyl-CoA (PubMed:10840036, PubMed:11278743).
  Evidence for the pathway: by sequence model
Member: Long-chain-fatty-acid--CoA ligase FadD13, gene fadD13 (Rv3089), UniProt P9WQ37, EC 6.2.1.3
  a long-chain fatty acid + ATP + CoA = a long-chain fatty acyl-CoA + AMP + diphosphate [RHEA:15421] PMID:19182784, PMID:20027301
  hexacosanoate + ATP + CoA => hexacosanoyl-CoA + AMP + diphosphate [RHEA:43748] PMID:20027301
  tetracosanoate + ATP + CoA => tetracosanoyl-CoA + AMP + diphosphate [RHEA:33639] PMID:20027301
  hexadecanoate + ATP + CoA => hexadecanoyl-CoA + AMP + diphosphate [RHEA:30751] PMID:19182784, PMID:20027301
  dodecanoate + ATP + CoA => dodecanoyl-CoA + AMP + diphosphate [RHEA:33623] PMID:19182784
  Location: Cell membrane; Peripheral membrane protein
  Function: Required for maintaining the appropriate mycolic acid composition and permeability of the envelope on its exposure to acidic pH (PubMed:15937179). Catalyzes the activation of long-chain fatty acids as acyl-coenzyme A (acyl-CoA), which are then transferred to the multifunctional polyketide synthase (PKS) type III for further chain extension (PubMed:19182784, PubMed:20027301, PubMed:22560731). It has preference for the fatty acid with long chain length in the following order: hexacosanoic acid (C26), tetracosanoic acid (C24) and palmitic acid (C16) (PubMed:20027301).
Member: Long-chain-fatty-acid--CoA ligase FadD15, gene fadD15 (Rv2187), UniProt O53521, EC 6.2.1.3
  a long-chain fatty acid + ATP + CoA => a long-chain fatty acyl-CoA + AMP + diphosphate [RHEA:15421] PMID:15042094, PMID:19182784
  dodecanoate + ATP + CoA => dodecanoyl-CoA + AMP + diphosphate [RHEA:33623] PMID:19182784
  hexadecanoate + ATP + CoA => hexadecanoyl-CoA + AMP + diphosphate [RHEA:30751] PMID:19182784
  Function: Catalyzes the activation of long-chain fatty acids as acyl-coenzyme A (acyl-CoA), which are then transferred to the multifunctional polyketide synthase (PKS) type III for further chain extension.
  Evidence for the pathway: curator inference
Member: Medium/long-chain-fatty-acid--CoA ligase FadD17, gene fadD17 (Rv3506), UniProt O53551, EC 6.2.1.2, 6.2.1.3
  a medium-chain fatty acid + ATP + CoA => a medium-chain fatty acyl-CoA + AMP + diphosphate [RHEA:48340] PMID:19182784
  a long-chain fatty acid + ATP + CoA => a long-chain fatty acyl-CoA + AMP + diphosphate [RHEA:15421] PMID:15042094, PMID:19182784
  hexanoate + ATP + CoA => hexanoyl-CoA + AMP + diphosphate [RHEA:43740] PMID:19182784
  dodecanoate + ATP + CoA => dodecanoyl-CoA + AMP + diphosphate [RHEA:33623] PMID:19182784
  hexadecanoate + ATP + CoA => hexadecanoyl-CoA + AMP + diphosphate [RHEA:30751] PMID:19182784
  cholate + ATP + CoA => choloyl-CoA + AMP + diphosphate [RHEA:23532] PMID:24244004
  chenodeoxycholate + ATP + CoA => chenodeoxycholoyl-CoA + AMP + diphosphate [RHEA:43764] PMID:24244004
  Evidence for the pathway: curator inference
Member: Medium/long-chain-fatty-acid--CoA/3-oxocholest-4-en-26-oate--CoA ligase, gene fadD19 (Rv3515c), UniProt P9WQ51, EC 6.2.1.2, 6.2.1.3, 6.2.1.42
  a medium-chain fatty acid + ATP + CoA => a medium-chain fatty acyl-CoA + AMP + diphosphate [RHEA:48340] PMID:15042094, PMID:15984864, PMID:19182784
  a long-chain fatty acid + ATP + CoA => a long-chain fatty acyl-CoA + AMP + diphosphate [RHEA:15421] PMID:15984864, PMID:19182784
  (25S)-3-oxocholest-4-en-26-oate + ATP + CoA => (25S)-3-oxocholest-4-en-26-oyl-CoA + AMP + diphosphate [RHEA:29291] PMID:24244004
  hexanoate + ATP + CoA => hexanoyl-CoA + AMP + diphosphate [RHEA:43740] PMID:15984864, PMID:19182784
  octanoate + ATP + CoA => octanoyl-CoA + AMP + diphosphate [RHEA:33631] PMID:15984864
  decanoate + ATP + CoA => decanoyl-CoA + AMP + diphosphate [RHEA:33627] PMID:15984864
  dodecanoate + ATP + CoA => dodecanoyl-CoA + AMP + diphosphate [RHEA:33623] PMID:15042094, PMID:15984864, PMID:19182784
  tetradecanoate + ATP + CoA => tetradecanoyl-CoA + AMP + diphosphate [RHEA:33619] PMID:15984864
  hexadecanoate + ATP + CoA => hexadecanoyl-CoA + AMP + diphosphate [RHEA:30751] PMID:15984864, PMID:19182784
  octadecanoate + ATP + CoA => octadecanoyl-CoA + AMP + diphosphate [RHEA:33615] PMID:15984864
  3-hydroxytetradecanoate + ATP + CoA => 3-hydroxytetradecanoyl-CoA + AMP + diphosphate [RHEA:44212] PMID:15984864
  12-hydroxyoctadecanoate + ATP + CoA => 12-hydroxyoctadecanoyl-CoA + AMP + diphosphate [RHEA:44216] PMID:15984864
  15-hydroxypentadecanoate + ATP + CoA => 15-hydroxypentadecanoyl-CoA + AMP + diphosphate [RHEA:44220] PMID:15984864
  16-hydroxyhexadecanoate + ATP + CoA => 16-hydroxyhexadecanoyl-CoA + AMP + diphosphate [RHEA:44224] PMID:15984864
  2-methylhexadecanoate + ATP + CoA => 2-methylhexadecanoyl-CoA + AMP + diphosphate [RHEA:44192] PMID:15984864
  3-methylundecanoate + ATP + CoA => 3-methylundecanoyl-CoA + AMP + diphosphate [RHEA:44196] PMID:15984864
  12-methyltridecanoate + ATP + CoA => 12-methyltridecanoyl-CoA + AMP + diphosphate [RHEA:44208] PMID:15984864
  12-methyloctadecanoate + ATP + CoA => 12-methyloctadecanoyl-CoA + AMP + diphosphate [RHEA:44200] PMID:15984864
  (25S)-3beta-hydroxy-5-cholestenoate + ATP + CoA => (25S)-3beta-hydroxy-5-cholestenoyl-CoA + AMP + diphosphate [RHEA:43880] PMID:24244004
  Function: Catalyzes the activation of medium/long-chain fatty acids as acyl-coenzyme A (acyl-CoA), which are then transferred to the multifunctional polyketide synthase (PKS) type III for further chain extension (PubMed:15042094, PubMed:15984864, PubMed:19182784). Also involved in the degradation of cholesterol via the degradation of the side chains of C-24 branched-chain sterols. Catalyzes the ATP-dependent CoA thioesterification of the sterol 3-oxocholest-4-en-26-oate to yield 3-oxocholest-4-en-26-oyl-CoA. It can also use 3beta-hydroxy-5-cholesten-26-oate (PubMed:24244004).
  Evidence for the pathway: curator inference (PMID:15042094)
Member: p-hydroxybenzoic acid--AMP ligase FadD22, gene fadD22 (Rv2948c), UniProt P9WQ61, EC 6.2.1.50
  holo-[4-hydroxyphenylalkanoate synthase] + 4-hydroxybenzoate + ATP = 4-hydroxyphenyl-[4-hydroxyphenylalkanoate synthase] + AMP + diphosphate [RHEA:54696]
  4-hydroxybenzoate + ATP + H(+) => 4-hydroxybenzoyl-5'-AMP + diphosphate [RHEA:46692] PMID:20553505
Member: Long-chain-fatty-acid--AMP ligase FadD23, gene fadD23 (Rv3826), UniProt P9WQ47, EC 6.2.1.57
  holo-[(hydroxy)phthioceranic acid synthase] + hexadecanoate + ATP = hexadecanoyl-[(hydroxy)phthioceranic acid synthase] + AMP + diphosphate [RHEA:59164] PMID:17768256
  holo-[(hydroxy)phthioceranic acid synthase] + octadecanoate + ATP = octadecanoyl-[(hydroxy)phthioceranic acid synthase] + AMP + diphosphate [RHEA:59168] PMID:17768256
  dodecanoate + ATP + H(+) => dodecanoyl-AMP + diphosphate [RHEA:43712] PMID:19182784
  hexadecanoate + ATP + H(+) => hexadecanoyl-AMP + diphosphate [RHEA:43708] PMID:19182784
  Location: Membrane; Multi-pass membrane protein
  Evidence for the pathway: curator inference (PMID:17389997, PMID:17768256)
Member: Long-chain-fatty-acid--AMP ligase FadD26, gene fadD26 (Rv2930), UniProt P9WQ43, EC 6.2.1.59
  holo-[(phenol)carboxyphthiodiolenone synthase] + a long-chain fatty acid + ATP = a long-chain fatty acyl-[(phenol)carboxyphthiodiolenone synthase] + AMP + diphosphate [RHEA:64660] PMID:15042094, PMID:15749014, PMID:20553505
  eicosanoate + holo-[(phenol)carboxyphthiodiolenone synthase] + ATP = icosanoyl-[(phenol)carboxyphthiodiolenone synthase] + AMP + diphosphate [RHEA:59156] PMID:15749014, PMID:20553505
  holo-[(phenol)carboxyphthiodiolenone synthase] + docosanoate + ATP = docosanoyl-[(phenol)carboxyphthiodiolenone synthase] + AMP + diphosphate [RHEA:59160] PMID:15749014, PMID:20553505
  dodecanoate + ATP + H(+) => dodecanoyl-AMP + diphosphate [RHEA:43712] PMID:19182784
  hexadecanoate + ATP + H(+) => hexadecanoyl-AMP + diphosphate [RHEA:43708] PMID:19182784
  Evidence for the pathway: experimental (PMID:11279114, PMID:20553505)
Member: Long-chain-fatty-acid--AMP ligase FadD28, gene fadD28 (Rv2941), UniProt P9WQ59, EC 6.2.1.49
  holo-[mycocerosate synthase] + a long-chain fatty acid + ATP => a long-chain fatty acyl-[mycocerosate synthase] + AMP + diphosphate [RHEA:10696] PMID:24831705
  a long-chain fatty acid + ATP + H(+) => a long-chain fatty acyl-AMP + diphosphate [RHEA:52336] PMID:24831705
  holo-[mycocerosate synthase] + a long-chain fatty acyl-AMP => a long-chain fatty acyl-[mycocerosate synthase] + AMP + H(+) [RHEA:52340] PMID:24831705
  dodecanoate + ATP + H(+) => dodecanoyl-AMP + diphosphate [RHEA:43712] PMID:15042094, PMID:19182784
  hexadecanoate + ATP + H(+) => hexadecanoyl-AMP + diphosphate [RHEA:43708] PMID:19182784
  Regulation: Inhibited by acylsulfamoyl (acyl-AMS) analogs.
  Function: Involved in the biosynthesis of phthiocerol dimycocerosate (PDIM), a cell wall-associated lipid found only in pathogenic mycobacteria (PubMed:10573420, PubMed:11279114). Catalyzes the activation of long-chain fatty acids as acyl-adenylates (acyl-AMP), which are then transferred to the multifunctional polyketide synthase Mas for further chain extension (PubMed:24831705). Probably plays a role in host phagosome maturation arrest (Probable).
  Evidence for the pathway: experimental (PMID:10573420, PMID:11279114)
Member: 4-hydroxyphenylalkanoate adenylyltransferase, gene fadD29 (Rv2950c), UniProt P95141, EC 6.2.1.51
  17-(4-hydroxyphenyl)heptadecanoate + holo-[(phenol)carboxyphthiodiolenone synthase] + ATP = 17-(4-hydroxyphenyl)heptadecanoyl-[(phenol)carboxyphthiodiolenone synthase] + AMP + diphosphate [RHEA:55720] PMID:20553505
  19-(4-hydroxyphenyl)nonadecanoate + holo-[(phenol)carboxyphthiodiolenone synthase] + ATP = 19-(4-hydroxyphenyl)nonadecanoyl-[(phenol)carboxyphthiodiolenone synthase] + AMP + diphosphate [RHEA:55728] PMID:20553505
  dodecanoate + ATP + H(+) => dodecanoyl-AMP + diphosphate [RHEA:43712] PMID:19182784, PMID:20553505
  Evidence for the pathway: experimental (PMID:20553505)
Member: Probable long-chain-fatty-acid--AMP ligase FadD30, gene fadD30 (Rv0404), UniProt P9WQ57, EC 6.2.1.-
  dodecanoate + ATP + H(+) => dodecanoyl-AMP + diphosphate [RHEA:43712] PMID:15042094
  Evidence for the pathway: curator inference
Member: Mycolipanoate synthase, gene msl3 (Rv1180/Rv1181), UniProt A0A089QRB9, EC 2.3.1.252
  holo-[mycolipanoate synthase] + a long-chain fatty acyl-CoA + 3 (S)-methylmalonyl-CoA + 6 NADPH + 9 H(+) = long-chain mycolipanoyl-[mycolipanoate synthase] + 3 CO2 + 6 NADP(+) + 4 CoA + 3 H2O [RHEA:50344] PMID:12207710
  Location: Cell membrane; Lipid-anchor
  Evidence for the pathway: curator inference (PMID:12207710)
Member: Putative inactive phenolphthiocerol synthesis polyketide synthase type I Pks1, gene pks1 (Rv2946c), UniProt P96285
  Cofactors: pantetheine 4'-phosphate
  Function: May play a role in phthiocerol biosynthesis.
Member: Polyketide synthase-like Pks10, gene pks10 (Rv1660), UniProt P9WPF5, EC 2.3.1.-
  Function: Could catalyze the elongation of hydroxybenzoyl-CoA as well as elongation of the aliphatic precursor involved in the synthesis of phthiocerol dimycocerosate (DIM).
Member: Methyl-branched alkylpyrone synthesis polyketide synthase-like Pks11, gene pks11 (Rv1665), UniProt P9WPF3, EC 2.3.1.-
  methylmalonyl-CoA + hexadecanoyl-CoA + malonyl-CoA + 2 H(+) => 4-hydroxy-5-methyl-6-pentadecylpyran-2-one + 2 CO2 + 3 CoA [RHEA:44296] PMID:23615910
  methylmalonyl-CoA + octadecanoyl-CoA + malonyl-CoA + 2 H(+) => 4-hydroxy-5-methyl-6-heptadecylpyran-2-one + 2 CO2 + 3 CoA [RHEA:44300] PMID:23615910
  hexanoyl-CoA + 2 malonyl-CoA + 2 H(+) => 4-hydroxy-6-pentylpyran-2-one + 2 CO2 + 3 CoA [RHEA:43452] PMID:12941968
  dodecanoyl-CoA + 2 malonyl-CoA + 2 H(+) => 4-hydroxy-6-undecylpyran-2-one + 2 CO2 + 3 CoA [RHEA:43460] PMID:12941968
  dodecanoyl-CoA + 3 malonyl-CoA + 3 H(+) => 4-hydroxy-6-(2-oxotridecyl)pyran-2-one + 3 CO2 + 4 CoA [RHEA:43368] PMID:12941968
Member: Alpha-pyrone synthesis polyketide synthase-like Pks18, gene pks18 (Rv1372), UniProt P9WPF1, EC 2.3.1.-
  hexanoyl-CoA + 2 malonyl-CoA + 2 H(+) => 4-hydroxy-6-pentylpyran-2-one + 2 CO2 + 3 CoA [RHEA:43452] PMID:12941968, PMID:15286723
  octanoyl-CoA + 2 malonyl-CoA + 2 H(+) => 4-hydroxy-6-heptylpyran-2-one + 2 CO2 + 3 CoA [RHEA:44284] PMID:15286723
  dodecanoyl-CoA + 2 malonyl-CoA + 2 H(+) => 4-hydroxy-6-undecylpyran-2-one + 2 CO2 + 3 CoA [RHEA:43460] PMID:12941968, PMID:15286723, PMID:15984864
  dodecanoyl-CoA + 3 malonyl-CoA + 3 H(+) => 4-hydroxy-6-(2-oxotridecyl)pyran-2-one + 3 CO2 + 4 CoA [RHEA:43368] PMID:12941968, PMID:15286723, PMID:15984864
  hexadecanoyl-CoA + 2 malonyl-CoA + 2 H(+) => 4-hydroxy-6-pentadecylpyran-2-one + 2 CO2 + 3 CoA [RHEA:44260] PMID:12941968, PMID:15286723
  hexadecanoyl-CoA + 3 malonyl-CoA + 3 H(+) => 4-hydroxy-6-(2-oxoheptadecyl)pyran-2-one + 3 CO2 + 4 CoA [RHEA:44268] PMID:12941968, PMID:15286723
  octadecanoyl-CoA + 2 malonyl-CoA + 2 H(+) => 4-hydroxy-6-heptadecylpyran-2-one + 2 CO2 + 3 CoA [RHEA:44280] PMID:12941968, PMID:15984864
  octadecanoyl-CoA + 3 malonyl-CoA + 3 H(+) => 4-hydroxy-6-(2-oxononadecyl)pyran-2-one + 3 CO2 + 4 CoA [RHEA:44272] PMID:12941968, PMID:15984864
  eicosanoyl-CoA + 2 malonyl-CoA + 2 H(+) => 4-hydroxy-6-nonadecylpyran-2-one + 2 CO2 + 3 CoA [RHEA:44264] PMID:12941968
  eicosanoyl-CoA + 3 malonyl-CoA + 3 H(+) => 4-hydroxy-6-(2-oxohenicosyl)pyran-2-one + 3 CO2 + 4 CoA [RHEA:44276] PMID:12941968
  9-decenoyl-CoA + 2 malonyl-CoA + 2 H(+) => 4-hydroxy-6-(non-8-en-1-yl)-pyran-2-one + 2 CO2 + 3 CoA [RHEA:45868] PMID:15984864
  9-decenoyl-CoA + 3 malonyl-CoA + 3 H(+) => 4-hydroxy-6-(2-oxoundec-10-en-1-yl)pyran-2-one + 3 CO2 + 4 CoA [RHEA:45924] PMID:15984864
  3-hydroxytetradecanoyl-CoA + 2 malonyl-CoA + 2 H(+) => 4-hydroxy-6-(2-hydroxytridecyl)-pyran-2-one + 2 CO2 + 3 CoA [RHEA:45856] PMID:15984864
  15-hydroxypentadecanoyl-CoA + 2 malonyl-CoA + 2 H(+) => 4-hydroxy-6-(14-hydroxytetradecyl)-pyran-2-one + 2 CO2 + 3 CoA [RHEA:45872] PMID:15984864
  15-hydroxypentadecanoyl-CoA + 3 malonyl-CoA + 3 H(+) => 4-hydroxy-6-(16-hydroxy-2-oxohexadecyl)pyran-2-one + 3 CO2 + 4 CoA [RHEA:45928] PMID:15984864
  16-hydroxyhexadecanoyl-CoA + 2 malonyl-CoA + 2 H(+) => 4-hydroxy-6-(15-hydroxypentadecyl)-pyran-2-one + 2 CO2 + 3 CoA [RHEA:45864] PMID:15984864
  16-hydroxyhexadecanoyl-CoA + 3 malonyl-CoA + 3 H(+) => 4-hydroxy-6-(17-hydroxy-2-oxoheptadecyl)pyran-2-one + 3 CO2 + 4 CoA [RHEA:45920] PMID:15984864
  12-hydroxyoctadecanoyl-CoA + 2 malonyl-CoA + 2 H(+) => 4-hydroxy-6-(11-hydroxyheptadecyl)-pyran-2-one + 2 CO2 + 3 CoA [RHEA:45860] PMID:15984864
  12-hydroxyoctadecanoyl-CoA + 3 malonyl-CoA + 3 H(+) => 4-hydroxy-6-(13-hydroxy-2-oxononadecyl)pyran-2-one + 3 CO2 + 4 CoA [RHEA:45916] PMID:15984864
  2-methylhexadecanoyl-CoA + 2 malonyl-CoA + 2 H(+) => 6-(hexadecan-2-yl)-4-hydroxy-pyran-2-one + 2 CO2 + 3 CoA [RHEA:45876] PMID:15984864
  2-methylhexadecanoyl-CoA + 3 malonyl-CoA + 3 H(+) => 4-hydroxy-6-(3-methyl-2-oxoheptadecyl)pyran-2-one + 3 CO2 + 4 CoA [RHEA:45932] PMID:15984864
  3-methylundecanoyl-CoA + 2 malonyl-CoA + 2 H(+) => 4-hydroxy-6-(2-methyldecyl)-pyran-2-one + 2 CO2 + 3 CoA [RHEA:45880] PMID:15984864
  3-methylundecanoyl-CoA + 3 malonyl-CoA + 3 H(+) => 4-hydroxy-6-(4-methyl-2-oxododecyl)pyran-2-one + 3 CO2 + 4 CoA [RHEA:45936] PMID:15984864
  12-methyltridecanoyl-CoA + 2 malonyl-CoA + 2 H(+) => 4-hydroxy-6-(11-methyldodecyl)-pyran-2-one + 2 CO2 + 3 CoA [RHEA:45888] PMID:15984864
  12-methyltridecanoyl-CoA + 3 malonyl-CoA + 3 H(+) => 4-hydroxy-6-(13-methyl-2-oxotetradecyl)pyran-2-one + 3 CO2 + 4 CoA [RHEA:45944] PMID:15984864
  12-methyloctadecanoyl-CoA + 2 malonyl-CoA + 2 H(+) => 4-hydroxy-6-(11-methylheptadecyl)-pyran-2-one + 2 CO2 + 3 CoA [RHEA:45884] PMID:15984864
  12-methyloctadecanoyl-CoA + 3 malonyl-CoA + 3 H(+) => 4-hydroxy-6-(13-methyl-2-oxononadecyl)pyran-2-one + 3 CO2 + 4 CoA [RHEA:45940] PMID:15984864
  Function: Involved in the biosynthesis of tri- and tetraketide alpha-pyrones. Pks18 catalyzes the extension of medium- and long-chain aliphatic acyl-CoA substrates by using malonyl-CoA as an extender molecule to synthesize polyketide products.
  Evidence for the pathway: curator inference
Member: Phthioceranic/hydroxyphthioceranic acid synthase, gene pks2 (Rv3825c), UniProt P9WQE9, EC 2.3.1.287
  hexadecanoyl-[(hydroxy)phthioceranic acid synthase] + 7 (S)-methylmalonyl-CoA + 14 NADPH + 21 H(+) = C37-phthioceranyl-[(hydroxy)phthioceranic acid synthase] + 7 CO2 + 14 NADP(+) + 7 CoA + 7 H2O [RHEA:58908] PMID:11278910
  hexadecanoyl-[(hydroxy)phthioceranic acid synthase] + 8 (S)-methylmalonyl-CoA + 16 NADPH + 24 H(+) = C40-phthioceranyl-[(hydroxy)phthioceranic acid synthase] + 8 CO2 + 16 NADP(+) + 8 CoA + 8 H2O [RHEA:58904] PMID:11278910
  Cofactors: pantetheine 4'-phosphate
  Evidence for the pathway: experimental (PMID:11278910, PMID:12724526, PMID:17389997)
Member: Mycocerosic acid synthase-like polyketide synthase, gene pks5 (Rv1527c), UniProt O53901, EC 2.3.1.-
  Location: Cell membrane; Lipid-anchor
  Function: Polyketide synthase likely involved in the biosynthesis of a polymethyl-branched fatty acid (PMB-FA) that might only be produced during host infection. Is required for the full virulence of M.tuberculosis during host infection.
  Evidence for the pathway: by similarity
Member: Phenolphthiocerol/phthiocerol polyketide synthase subunit A, gene ppsA (Rv2931), UniProt P9WQE7, EC 2.3.1.292
  icosanoyl-[(phenol)carboxyphthiodiolenone synthase] + 2 (S)-methylmalonyl-CoA + 3 malonyl-CoA + 5 NADPH + 10 H(+) = C32-carboxyphthiodiolenone-[(phenol)carboxyphthiodiolenone synthase] + 5 CO2 + 5 NADP(+) + 5 CoA + 2 H2O [RHEA:57748] PMID:15749014, PMID:20553505
  docosanoyl-[(phenol)carboxyphthiodiolenone synthase] + 2 (S)-methylmalonyl-CoA + 3 malonyl-CoA + 5 NADPH + 10 H(+) = C34-carboxyphthiodiolenone-[(phenol)carboxyphthiodiolenone synthase] + 5 CO2 + 5 NADP(+) + 5 CoA + 2 H2O [RHEA:57752] PMID:15749014, PMID:20553505
  17-(4-hydroxyphenyl)heptadecanoyl-[(phenol)carboxyphthiodiolenone synthase] + 2 (S)-methylmalonyl-CoA + 3 malonyl-CoA + 5 NADPH + 10 H(+) = C35-(phenol)carboxyphthiodiolenone-[(phenol)carboxyphthiodiolenone synthase] + 5 CO2 + 5 NADP(+) + 5 CoA + 2 H2O [RHEA:57756] PMID:15749014, PMID:20553505
  19-(4-hydroxyphenyl)nonadecanoyl-[(phenol)carboxyphthiodiolenone synthase] + 2 (S)-methylmalonyl-CoA + 3 malonyl-CoA + 5 NADPH + 10 H(+) = C37-(phenol)carboxyphthiodiolenone-[(phenol)carboxyphthiodiolenone synthase] + 5 CO2 + 5 NADP(+) + 5 CoA + 2 H2O [RHEA:57760] PMID:15749014, PMID:20553505
  Cofactors: NADP(+), pantetheine 4'-phosphate
  Evidence for the pathway: experimental (PMID:15749014)
Member: Phenolphthiocerol/phthiocerol polyketide synthase subunit B, gene ppsB (Rv2932), UniProt P9WQE5, EC 2.3.1.292
  icosanoyl-[(phenol)carboxyphthiodiolenone synthase] + 2 (S)-methylmalonyl-CoA + 3 malonyl-CoA + 5 NADPH + 10 H(+) = C32-carboxyphthiodiolenone-[(phenol)carboxyphthiodiolenone synthase] + 5 CO2 + 5 NADP(+) + 5 CoA + 2 H2O [RHEA:57748] PMID:15749014, PMID:20553505
  docosanoyl-[(phenol)carboxyphthiodiolenone synthase] + 2 (S)-methylmalonyl-CoA + 3 malonyl-CoA + 5 NADPH + 10 H(+) = C34-carboxyphthiodiolenone-[(phenol)carboxyphthiodiolenone synthase] + 5 CO2 + 5 NADP(+) + 5 CoA + 2 H2O [RHEA:57752] PMID:15749014, PMID:20553505
  17-(4-hydroxyphenyl)heptadecanoyl-[(phenol)carboxyphthiodiolenone synthase] + 2 (S)-methylmalonyl-CoA + 3 malonyl-CoA + 5 NADPH + 10 H(+) = C35-(phenol)carboxyphthiodiolenone-[(phenol)carboxyphthiodiolenone synthase] + 5 CO2 + 5 NADP(+) + 5 CoA + 2 H2O [RHEA:57756] PMID:15749014, PMID:20553505
  19-(4-hydroxyphenyl)nonadecanoyl-[(phenol)carboxyphthiodiolenone synthase] + 2 (S)-methylmalonyl-CoA + 3 malonyl-CoA + 5 NADPH + 10 H(+) = C37-(phenol)carboxyphthiodiolenone-[(phenol)carboxyphthiodiolenone synthase] + 5 CO2 + 5 NADP(+) + 5 CoA + 2 H2O [RHEA:57760] PMID:15749014, PMID:20553505
  Cofactors: NADP(+), pantetheine 4'-phosphate
  Evidence for the pathway: experimental (PMID:15749014)
Member: Phenolphthiocerol/phthiocerol polyketide synthase subunit C, gene ppsC (Rv2933), UniProt P96202, EC 2.3.1.292
  icosanoyl-[(phenol)carboxyphthiodiolenone synthase] + 2 (S)-methylmalonyl-CoA + 3 malonyl-CoA + 5 NADPH + 10 H(+) = C32-carboxyphthiodiolenone-[(phenol)carboxyphthiodiolenone synthase] + 5 CO2 + 5 NADP(+) + 5 CoA + 2 H2O [RHEA:57748] PMID:15749014, PMID:20553505
  docosanoyl-[(phenol)carboxyphthiodiolenone synthase] + 2 (S)-methylmalonyl-CoA + 3 malonyl-CoA + 5 NADPH + 10 H(+) = C34-carboxyphthiodiolenone-[(phenol)carboxyphthiodiolenone synthase] + 5 CO2 + 5 NADP(+) + 5 CoA + 2 H2O [RHEA:57752] PMID:15749014, PMID:20553505
  17-(4-hydroxyphenyl)heptadecanoyl-[(phenol)carboxyphthiodiolenone synthase] + 2 (S)-methylmalonyl-CoA + 3 malonyl-CoA + 5 NADPH + 10 H(+) = C35-(phenol)carboxyphthiodiolenone-[(phenol)carboxyphthiodiolenone synthase] + 5 CO2 + 5 NADP(+) + 5 CoA + 2 H2O [RHEA:57756] PMID:15749014, PMID:20553505
  19-(4-hydroxyphenyl)nonadecanoyl-[(phenol)carboxyphthiodiolenone synthase] + 2 (S)-methylmalonyl-CoA + 3 malonyl-CoA + 5 NADPH + 10 H(+) = C37-(phenol)carboxyphthiodiolenone-[(phenol)carboxyphthiodiolenone synthase] + 5 CO2 + 5 NADP(+) + 5 CoA + 2 H2O [RHEA:57760] PMID:15749014, PMID:20553505
  Cofactors: NADP(+), pantetheine 4'-phosphate
  Evidence for the pathway: experimental (PMID:15749014)
Member: Phenolphthiocerol/phthiocerol polyketide synthase subunit D, gene ppsD (Rv2934), UniProt P9WQE3, EC 2.3.1.292
  icosanoyl-[(phenol)carboxyphthiodiolenone synthase] + 2 (S)-methylmalonyl-CoA + 3 malonyl-CoA + 5 NADPH + 10 H(+) = C32-carboxyphthiodiolenone-[(phenol)carboxyphthiodiolenone synthase] + 5 CO2 + 5 NADP(+) + 5 CoA + 2 H2O [RHEA:57748] PMID:15749014, PMID:20553505
  docosanoyl-[(phenol)carboxyphthiodiolenone synthase] + 2 (S)-methylmalonyl-CoA + 3 malonyl-CoA + 5 NADPH + 10 H(+) = C34-carboxyphthiodiolenone-[(phenol)carboxyphthiodiolenone synthase] + 5 CO2 + 5 NADP(+) + 5 CoA + 2 H2O [RHEA:57752] PMID:15749014, PMID:20553505
  17-(4-hydroxyphenyl)heptadecanoyl-[(phenol)carboxyphthiodiolenone synthase] + 2 (S)-methylmalonyl-CoA + 3 malonyl-CoA + 5 NADPH + 10 H(+) = C35-(phenol)carboxyphthiodiolenone-[(phenol)carboxyphthiodiolenone synthase] + 5 CO2 + 5 NADP(+) + 5 CoA + 2 H2O [RHEA:57756] PMID:15749014, PMID:20553505
  19-(4-hydroxyphenyl)nonadecanoyl-[(phenol)carboxyphthiodiolenone synthase] + 2 (S)-methylmalonyl-CoA + 3 malonyl-CoA + 5 NADPH + 10 H(+) = C37-(phenol)carboxyphthiodiolenone-[(phenol)carboxyphthiodiolenone synthase] + 5 CO2 + 5 NADP(+) + 5 CoA + 2 H2O [RHEA:57760] PMID:15749014, PMID:20553505
  Cofactors: NADP(+), pantetheine 4'-phosphate
  Evidence for the pathway: experimental (PMID:15749014)
Member: Phenolphthiocerol/phthiocerol polyketide synthase subunit E, gene ppsE (Rv2935), UniProt P9WQE1, EC 2.3.1.292
  icosanoyl-[(phenol)carboxyphthiodiolenone synthase] + 2 (S)-methylmalonyl-CoA + 3 malonyl-CoA + 5 NADPH + 10 H(+) = C32-carboxyphthiodiolenone-[(phenol)carboxyphthiodiolenone synthase] + 5 CO2 + 5 NADP(+) + 5 CoA + 2 H2O [RHEA:57748] PMID:15749014, PMID:20553505
  docosanoyl-[(phenol)carboxyphthiodiolenone synthase] + 2 (S)-methylmalonyl-CoA + 3 malonyl-CoA + 5 NADPH + 10 H(+) = C34-carboxyphthiodiolenone-[(phenol)carboxyphthiodiolenone synthase] + 5 CO2 + 5 NADP(+) + 5 CoA + 2 H2O [RHEA:57752] PMID:15749014, PMID:20553505
  17-(4-hydroxyphenyl)heptadecanoyl-[(phenol)carboxyphthiodiolenone synthase] + 2 (S)-methylmalonyl-CoA + 3 malonyl-CoA + 5 NADPH + 10 H(+) = C35-(phenol)carboxyphthiodiolenone-[(phenol)carboxyphthiodiolenone synthase] + 5 CO2 + 5 NADP(+) + 5 CoA + 2 H2O [RHEA:57756] PMID:15749014, PMID:20553505
  19-(4-hydroxyphenyl)nonadecanoyl-[(phenol)carboxyphthiodiolenone synthase] + 2 (S)-methylmalonyl-CoA + 3 malonyl-CoA + 5 NADPH + 10 H(+) = C37-(phenol)carboxyphthiodiolenone-[(phenol)carboxyphthiodiolenone synthase] + 5 CO2 + 5 NADP(+) + 5 CoA + 2 H2O [RHEA:57760] PMID:15749014, PMID:20553505
  Cofactors: NADP(+), pantetheine 4'-phosphate
  Evidence for the pathway: experimental (PMID:15749014, PMID:19197369)
Member: Tuberculostearic acid methyltransferase UfaA1, gene ufaA1 (Rv0447c), UniProt O53732, EC 2.1.1.-
  Regulation: Inhibited by S-adenosyl-L-homocysteine.
  Function: Involved in the biosynthesis of the tuberculostearic acid (10-methylstearic-acid or TSA), a constituent lipid of the mycobacterial cell wall. Catalyzes the transfer of the methyl group from S-adenosyl-L-methionine (SAM) to the double bond of oleic acid in phosphatidylethanolamine or phosphatidylcholine to produce TSA.
  Evidence for the pathway: experimental (PMID:24033595)
